Pathway figure: Selective and non-selective autophagy in CD4 T cells upon T cell receptor (TCR) activation
Paper: Cell-Intrinsic Roles for Autophagy in Modulating CD4 T Cell Functions. Elise Jacquin, et al. Front Immunol. 2018;9:1023. PMC5954027, F1
Automatic matches of the figure's words to Homo sapiens gene names (unchecked): CD4, MTOR, PIK3C3, ATG13, ULK1, ATG101, ATG10

Caption: Selective and non-selective autophagy in CD4 T cells upon T cell receptor (TCR) activation. The formation of autophagosomes and autophagic flux in CD4 T cells requires the conventional protein complexes and steps described in other cell types, i.e., the preinitiation complex formed by Ulk1/2, Atg13, Fip200, and Atg101, the phosphatidylinositol-3-kinase (PIK3)C3 complex which comprises Beclin1 and Vps34 and allows for the formation of phosphatidylinositol-3-phosphate (PI3P) and finally the autophagy lipidation machinery which ensures the conjugation of LC3 to phosphatidylethanolamine at the forming autophagosome membrane (). Autophagy in CD4 T cells can be pharmacologically modulated. While rapamycin may only have a modest impact, PI3K inhibitors such as 3-methyladenine can reduce autophagosome formation in CD4 T cells. Inhibitors of lysosome function such as chloroquine (CQ), leupeptin, or ammonium chloride (NH4Cl) impair autophagic flux. Although TCR engagement activates both mammalian target of rapamycin (mTOR) and autophagy in CD4 T cells, TCR-induced autophagy does not seem to depend on mTOR inhibition but may rather be activated by the JAK/signal transducer and activator of transcription (STAT) pathway in response to autocrine/paracrine interleukin (IL)-2 and IL-4 signaling (). While CD4 T cells support bulk and selective autophagy (), the selective degradation of the cell cycle inhibitor CDKN1B/p27Kip1in autophagosomes may contribute to TCR-driven CD4 T cell proliferation (). Similarly, the exclusion of mitochondria from autophagosome upon TCR activation may contribute to TCR signal transduction and metabolic adaptations ().
